Organism: Buchnera aphidicola subsp. Acyrthosiphon pisum (strain APS) (Acyrthosiphon pisum symbiotic bacterium)

Sub-pathway: IMP from hypoxanthine
Step 1 of 1: Hypoxanthine phosphoribosyltransferase, gene hpt (BU195), UniProt P57291, EC 2.4.2.8
  hypoxanthine + 5-phospho-alpha-D-ribose 1-diphosphate => IMP + diphosphate [RHEA:17973]
  guanine + 5-phospho-alpha-D-ribose 1-diphosphate => GMP + diphosphate [RHEA:25424]
  Cofactors: Mg(2+)
  Location: Cytoplasm
  Function: Purine salvage pathway enzyme which catalyzes the transfer of the ribosyl-5-phosphate group from 5-phospho-alpha-D-ribose 1-diphosphate (PRPP) to the N9 position of hypoxanthine to yield IMP (inosine 5'-monophosphate). To a lesser extent, can also act on guanine leading to GMP, but shows a highly less efficient activity with xanthine.
  Evidence for the pathway: by similarity

Pathway: IMP biosynthesis via salvage pathway (purine metabolism) in Buchnera aphidicola subsp. Acyrthosiphon pisum (strain APS) (Acyrthosiphon pisum symbiotic bacterium).
